SynGO synapse annotation of Fam81a
Organism: Rattus norvegicus
Type: Gene Ontology causal activity model
Rationale: Fig 3: Subcellular fractions were obtained from adult rat cerebral cortex and the distribution of FAM81A protein was monitored using two antibodies (top two panels). FAM81A immunopositive band at ~42 kDa was found to be highly enriched in the PSD fraction, in parallel with PSD-95, whereas the nuclear fraction showed very little labelling at that position with either Ab1 or Ab2. Other bands in the nuclear fraction that were immunopositive with both Ab1 and Ab2 were further analyzed by mass spectrometry, but no peptides corresponding to FAM81A were identified (data not shown). Fig 4: Immuno-electron microscopy on excitatory synapses from adult mice hippocampus (Fig 4A-C) and cerebral cortex (Fig D-E) showed specific labelling of FAM81A protein in the postsynaptic density. Fig 5: Laminar distribution of FAM81A label was concentrated at the cytoplasmic edge of the PSD core, with a mean distance of 34.1±1.1 nm from the postsynaptic membrane in the hippocampus and 32.6±1.1 nm from the postsynaptic membrane in the cerebral cortex. Supplementary Fig 3: Immunoreaction distribution profile in laminar layers of PSD of FAM81A was compared with that of PSD95, GKAP and Homer. FAM81A labelling follows the same pattern of distribution as GKAP, while PSD95 and Homer show distribution in the PSD core and PSD pallium. Fig4, Fig5 and Fig S3, the authors claim that FAM81A is majorly concentrated at the cytoplasmic core of PSD. Uniprot does not show any transmembrane domains for this protein (nor for its perhaps better annotated human ortholog). Based on this, the SynGO term "postsynaptic density, intracellular component" was used. The authors do not comment on the specificity of the FAM81A antibody.. Experimental description: Frozen adult Sprague Dawley rat brains were custom collected by Rockland Immunochemicals Inc. (Gilbertsville, PA) for subcellular localization studies.

Annotated activities:
1. activity of Fam81a [cell fractionation, electron microscopy, immunodetection assay: PMID 30735723]
   occurs in: postsynaptic density, intracellular component (part of glutamatergic synapse (part of hippocampal formation)) [PMID 30735723]
2. activity of Fam81a [cell fractionation, electron microscopy, immunodetection assay: PMID 30735723]
   occurs in: postsynaptic density, intracellular component (part of cerebral cortex) [PMID 30735723]

Gene products: Fam81a